Sodium Iodide
Sus scrofa, Comparative Toxicogenomics Database, MeSH D012974

Interactions in context:
- SLC5A5 protein alternative form results in increased uptake of Sodium Iodide (PMID 12586784)
- SLC5A5 protein results in increased uptake of Sodium Iodide (PMID 12586784)
- sodium perchlorate inhibits the reaction [SLC5A5 protein alternative form results in increased uptake of Sodium Iodide] (PMID 12586784)
- sodium perchlorate inhibits the reaction [SLC5A5 protein results in increased uptake of Sodium Iodide] (PMID 12586784)
